Simplistic overview of eight major metabolic subsystems in M
Metabolic processes of Methanococcus maripaludis and potential applications. Nishu Goyal, et al. Microb Cell Fact. 2016;15:107. PMC4902934, F2

Simplistic overview of eight major metabolic subsystems in M. maripaludis. HCOOH formate, [CO] enzyme-bound CO, Methyl-THMPT methyl-tetrahydromethanopterin, Acetyl-CoA acetyl coenzyme A, TCA tricarboxylic acid cycle, NOPPP non-oxidative pentose phosphate pathway, PRPP 5-Phosphoribosyl diphosphate, G3P glyceraldehyde-3-phosphate, F6P fructose-6-phosphate
